A mathematical model


Rules and equations
- d(u_membrane)/dt = -(J_fi + J_so + J_si + Istim)
- d(v)/dt = (1 - p_fast_inward_current_v_gate) * (1 - v) / tau_v_minus - p_fast_inward_current_v_gate * v / tau_v_plus
- d(w)/dt = (1 - p_slow_inward_current_w_gate) * (1 - w) / tau_w_minus - p_slow_inward_current_w_gate * w / tau_w_plus
- Istim = {IstimAmplitude if time >= IstimStart and time <= IstimEnd and time - IstimStart - floor((time - IstimStart) / IstimPeriod) * IstimPeriod <= IstimPulseDuration; otherwise 0}
- Vm = V_0 + u_membrane * (V_fi - V_0)
- p_p = {0 if u_membrane < u_c; otherwise 1}
- q_q = {0 if u_membrane < u_v; otherwise 1}
- tau_d = Cm / g_fi_max
- J_fi = (-v) * p_p * (1 - u_membrane) * (u_membrane - u_c) / tau_d
- tau_v_minus = q_fast_inward_current_v_gate * tau_v1_minus + (1 - q_fast_inward_current_v_gate) * tau_v2_minus
- J_so = u_membrane * (1 - p_p) / tau_0 + p_p / tau_r
- J_si = (-w) * (1 + tanh(k * (u_membrane - u_csi))) / (2 * tau_si)

Parameters
IstimStart = 100 ms; IstimEnd = 50000 ms; IstimAmplitude = -0.2 per ms; IstimPeriod = 1000 ms; IstimPulseDuration = 1 ms; u_membrane (u) = 0; Cm = 1 uF per cm2; V_0 = -85 mV; V_fi = 15 mV; u_c = 0.13; u_v = 0; g_fi_max = 5.8 mS per cm2
v = 1; tau_v1_minus = 18.2 ms; tau_v2_minus = 18.2 ms; tau_v_plus = 10 ms; q_fast_inward_current_v_gate (q); p_fast_inward_current_v_gate (p); u_fast_inward_current_v_gate (u); time_fast_inward_current_v_gate (time) ms; tau_0 = 12.5 ms; tau_r = 130 ms; tau_si = 127 ms; u_csi = 0.85
k = 10; w = 1; tau_w_minus = 80 ms; tau_w_plus = 1020 ms; p_slow_inward_current_w_gate (p); u_slow_inward_current_w_gate (u); time_slow_inward_current_w_gate (time) ms

This is Fenton1998_MyocardiumVortexDynamics (BioModels MODEL0911989198).

Publication: PMID 12779708

This a model from the article:
Vortex dynamics in three-dimensional continuous myocardium with fiber rotation: Filament instability and fibrillation.
Fenton F, Karma A. Chaos 1998 Mar;8(1):20-47 12779708 ,
Abstract:
Wave propagation in ventricular muscle is rendered highly anisotropic by the intramural rotation of the fiber. This rotational anisotropy is especially important because it can produce a twist of electrical vortices, which measures the rate of rotation (in degree/mm) of activation wavefronts in successive planes perpendicular to a line of phase singularity, or filament. This twist can then significantly alter the dynamics of the filament. This paper explores this dynamics via numerical simulation. After a review of the literature, we present modeling tools that include: (i) a simplified ionic model with three membrane currents that approximates well the restitution properties and spiral wave behavior of more complex ionic models of cardiac action potential (Beeler-Reuter and others), and (ii) a semi-implicit algorithm for the fast solution of monodomain cable equations with rotational anisotropy. We then discuss selected results of a simulation study of vortex dynamics in a parallelepipedal slab of ventricular muscle of varying wall thickness (S) and fiber rotation rate (theta(z)). The main finding is that rotational anisotropy generates a sufficiently large twist to destabilize a single transmural filament and cause a transition to a wave turbulent state characterized by a high density of chaotically moving filaments. This instability is manifested by the propagation of localized disturbances along the filament and has no previously known analog in isotropic excitable media. These disturbances correspond to highly twisted and distorted regions of filament, or "twistons," that create vortex rings when colliding with the natural boundaries of the ventricle. Moreover, when sufficiently twisted, these rings expand and create additional filaments by further colliding with boundaries. This instability mechanism is distinct from the commonly invoked patchy failure or wave breakup that is not observed here during the initial instability. For modified Beeler-Reuter-like kinetics with stable reentry in two dimensions, decay into turbulence occurs in the left ventricle in about one second above a critical wall thickness in the range of 4-6 mm that matches experiment. However this decay is suppressed by uniformly decreasing excitability. Specific experiments to test these results, and a method to characterize the filament density during fibrillation are discussed. Results are contrasted with other mechanisms of fibrillation and future prospects are summarized. (c)1998 American Institute of Physics.
This model was taken from the CellML repository and automatically converted to SBML.
The original model was: Fenton F, Karma A. (1998) - version05
The original CellML model was created by:
Noble, Penny, J
Oxford University
Department of Physiology, Anatomy & Genetics